Schematic diagram of the pathological mechanism of PLN R9C in DCM
Promoting Autophagy Mitigates Stress‐Induced Remodeling in Patient iPSC‐CMs with the Phospholamban R9C Mutation. Qi Yu, et al. Adv Sci (Weinh). 2026 Feb;13(7). PMC12866708, F8

A schematic diagram of the pathological mechanism of PLN R9C in DCM. At baseline, PLN R9C mutation exhibits lower binding affinity to SERCA, increasing SERCA availability and SR calcium load, which elevates calcium transients and contractility. Moreover, mutant PLN preferentially forms pentamers, hindering phosphorylation even under ISO stimulation, leading to minimal p‐PLN detection and impaired β‐adrenergic response. Under cardiac stresses, demands on protein quality control intensify. The overwhelming autophagic pathway in PLN R9C CMs fails to fully resolve the accumulation of misfolded protein and PLN pentamers, resulting in elevated ER stress, sarcomere disarray, and functional remodeling. Activation of autophagic flux can partially restore these deficits, indicating a key pathological mechanism and therapeutic target in PLN R9C cardiomyopathy

Candidate Homo sapiens genes, from OCR of the figure and alias matching: ADRB2, NR1H4, BFAR, PLN, ATP2A2, RYR2, HSPA1A, HSPA4, NAA10
